Curated chemical-gene interactions, Comparative Toxicogenomics Database
Organism: Mus musculus

Interactions in context:
- the compound binds to and results in decreased activity of OR5D18 protein (PMID 14685265, 15716417)
- [the compound binds to and results in decreased activity of OR5D18 protein] which results in decreased transport of Calcium (PMID 15716417)
- the compound binds to and results in increased activity of OR5D18 protein (PMID 21142015)
- the compound inhibits the reaction [[Eugenol binds to OR5D18 protein] which results in increased transport of Calcium] (PMID 14685265)

Compound: isomethyleugenol (MeSH C031050)
